BTR double Holliday Junction dissolution complex
Organism: Mus musculus
Complex Portal accession: CPX-3303
Also called: Dissolvasome complex; BLOOM-TOP3α-RMI1-RMI2 complex

Processes the double Holliday Junction, a DNA intermediate formed during homologous recombination, by convergent DNA branch migration of the two Holliday junctions in the structure and DNA strand decatenation, to yield non-crossover recombinants. Unwinds D-loops to promote the formation of non-crossover recombinants through the synthesis-dependent strand annealing pathway.

Gene Ontology: resolution of recombination intermediates (GO:0071139); nucleus (GO:0005634); RecQ helicase-Topo III complex (GO:0031422); four-way junction DNA binding (GO:0000400); four-way junction helicase activity (GO:0009378); double-strand break repair via homologous recombination (GO:0000724)

Components:
- magnesium(2+) (CHEBI:18420)
- zinc(2+) (CHEBI:29105), 1 copy
- Top3a (DNA topoisomerase 3-alpha, UniProt O70157)
- Blm (RecQ-like DNA helicase BLM, UniProt O88700), 1 copy
- Rmi2 (RecQ-mediated genome instability protein 2, UniProt Q3UPE3)
- Rmi1 (RecQ-mediated genome instability protein 1, UniProt Q9D4G9)

Disease: Bloom syndrome (BSyn) is a rare chromosomal breakage syndrome characterized by a marked genetic instability associated with pre- and postnatal growth retardation, facial sun-sensitive telangiectatic erythema, increased susceptibility to infections, and predisposition to cancer.
Evidence: biological system reconstruction evidence based on orthology evidence used in manual assertion (ECO:0005544)
References: PMID 24984776